Glycogen degradation in Salmonella typhi

Class: Glycan degradation

Member: Glycogen debranching enzyme, gene glgX (STY4273), UniProt Q8Z234, EC 3.2.1.196
  Hydrolysis of (1->6)-alpha-D-glucosidic linkages to branches with degrees of polymerization of three or four glucose residues in limit dextrin.
  Evidence for the pathway: by sequence model
